MNXR201587: reaction in the MetaNetX namespace

Reaction: substance P(1-8) + Gly-L-Leu-L-Met-NH2 = substance P + H2O
Mass and charge balanced.

The same reaction in each source database:
- Rhea 71463: substance P + H2O = substance P(1-8) + Gly-L-Leu-L-Met-NH2
